Curated chemical-gene interactions, Comparative Toxicogenomics Database
Organism: Mus musculus

The compound results in decreased expression of mRNA:
- Pde4b (PMID 20384571)

Interactions in context:
- the compound inhibits the reaction [Lipopolysaccharides results in increased expression of CXCL15 protein] (PMID 20384571)
- the compound inhibits the reaction [Lipopolysaccharides results in increased expression of IL6 protein] (PMID 20384571)
- the compound inhibits the reaction [Lipopolysaccharides results in increased expression of NOS2 mRNA] (PMID 20384571)
- the compound inhibits the reaction [Lipopolysaccharides results in increased expression of PDE4B mRNA] (PMID 20384571)
- the compound inhibits the reaction [Lipopolysaccharides results in increased activity of PTGS2 protein] (PMID 20384571)
- the compound inhibits the reaction [Lipopolysaccharides results in increased expression of TNF protein] (PMID 20384571)

Compound: septilin (MeSH C047352)
